salvinorin A
organism not stated, Comparative Toxicogenomics Database, MeSH C090499

Interactions in context:
- salvinorin A binds to and results in increased activity of OPRK1 protein (PMID 19747933)
